Defb1
Organism: Mus musculus
Protein name: Beta-defensin 1

Receptors in cell-cell communication lists:
1. Ccr6 (C-C chemokine receptor type 6): listed by Baccin 2020, Cain 2020, OmniPath ligrecextra, Skelly 2018; secreted ligand; curators' verdict: not expressed; PMID 10521347, 25122636, 25585877, 12149255, 20068036